IQG1 (SGD:S000006163)
Organism: Saccharomyces cerevisiae S288C
Type: Gene Ontology causal activity model

Annotated activities:
- IQG1 has actin filament binding [PMID 9950677]
- IQG1 has calmodulin binding; input CMD1 [PMID 9950677]
- IQG1 acts in mitotic actomyosin contractile ring assembly [PMID 11082046]
- IQG1 acts in protein localization to cell division site (part of mitotic cytokinesis; input MYO1) [PMID 21173112]
- IQG1 acts in regulation of mitotic actomyosin contractile ring contraction [PMID 24895401]
- IQG1 acts in mitotic actomyosin contractile ring assembly actin filament organization [PMID 9442111]
- IQG1 has myosin II heavy chain binding; input MYO1 [PMID 11082046]
- IQG1 has myosin II light chain binding; input MLC1 [PMID 11082046]
- IQG1 has myosin light chain binding; input MLC1 [PMID 10873803]
Other statements:
- IQG1 (located in cellular bud neck contractile ring) [PMID 10873803]
- IQG1 (located in cellular bud neck contractile ring) [PMID 9950677]
- IQG1 (located in cellular bud neck) [PMID 11082046]
- IQG1 (located in cellular bud neck) [PMID 22842922]
- IQG1 (located in cytoplasm) [PMID 22842922]
- IQG1 (part of MIH complex) [PMID 24895401]